(Z)-2-methylureidoacrylate + H2O = (Z)-2-methylaminoacrylate + carbamate + H(+)
Rhea reaction RHEA:31595

Left side:
- (Z)-2-methylureidoacrylate: CHEBI:143783; formula C5H7N2O3, charge -1; SMILES C/C(=C/NC(N)=O)C(=O)[O-]
- H2O [water]: CHEBI:15377; formula H2O, charge 0; SMILES O
Right side:
- (Z)-2-methylaminoacrylate [(Z)-3-amino-2-methylacrylate]: CHEBI:145735; formula C4H6NO2, charge -1; SMILES C/C(=C/N)C(=O)[O-]
- carbamate: CHEBI:13941; formula CH2NO2, charge -1; SMILES NC(=O)[O-]
- H(+) [hydron]: CHEBI:15378; formula H, charge 1; SMILES [H+]
Reaction SMILES (left to right): C/C(=C/NC(N)=O)C(=O)[O-].[H]O[H]>>C/C(=C/N)C(=O)[O-].NC(=O)[O-].[H+]
Status: approved, chemically balanced.
Cross-references: EcoCyc RXN-12896; MetaCyc RXN-12896; KEGG R09949
Comment: RHEA:31595 part of RHEA:42620

Literature: PMID:20400551
